MetaCyc pathway class: Nitrogen fixation

ModelSEED biochemistry holds 3 reactions in this class.

Broader classes: Nitrogen Compound Metabolism; Inorganic Nutrient Metabolism; Degradation/Utilization/Assimilation

Pathways whose reactions all fall in this class (2):
- nitrogen fixation I (ferredoxin) (1 reactions)
- nitrogen fixation II (flavodoxin) (2 reactions)